# procollagen N-endopeptidase
EC 3.4.24.14
Class: Hydrolases > Acting on peptide bonds (peptidases) > Metalloendopeptidases
Also called: procollagen N-terminal peptidase; procollagen aminopeptidase; aminoprocollagen peptidase; aminoterminal procollagen peptidase; procollagen aminoterminal protease; procollagen N-terminal proteinase; type I/II procollagen N-proteinase; type III procollagen

## Reaction
- Cleaves the N-propeptide of collagen chain alpha1(I) at Pro!Gln and of alpha1(II) and alpha2(I) at Ala!Gln

## Comment
- Removes the propeptides of type I and II collagens prior to fibril assembly. Does not act on type III collagen. In peptidase family M12 (astacin family)

## Orthologs
- a disintegrin and metalloproteinase with thrombospondin motifs 2 (ADAMTS2, K08618): human ADAMTS2

## History
- EC 3.4.24.14 created 1984

## References
- Kohn LD et al. Calf tendon procollagen peptidase: its purification and endopeptidase mode of action. Proc Natl Acad Sci U S A 71:40-4 (1974) PMID:4204204
- Hojima Y et al. Type I procollagen N-proteinase from chick embryo tendons. Purification of a new 500-kDa form of the enzyme and identification of the catalytically active polypeptides. J Biol Chem 264:11336-45 (1989) PMID:2500439
